Regulon: SMb20717 regulon
Species: Sinorhizobium meliloti 1021
Database: RegPrecise 3
Biological process: Sugar utilization
Regulator family: LacI
Regulator locus tag: SMb20717
Regulog: SMb20717 - Rhizobiales
Regulator type: Transcription factor
Regulation mode: repressor
Size: 4 genes in 2 operons
Method: comparative genomics reconstruction; positions are relative to the first gene's start codon

Regulated operons:
Operon SMb20717
  Sites: TCATGTAAACCTTTACACTC at -229 (score 5.5); CGATGTAAAGGTTTACATAA at -208 (score 6.2)
  SMb20717: Transcriptional regulator, LacI family
Operon SMb20718-SMb20719-SMb20720
  Sites: TTATGTAAACCTTTACATCG at -78 (score 6.2); GAGTGTAAAGGTTTACATGA at -57 (score 5.5)
  SMb20718: Sugar ABC transporter, ATP-binding protein
  SMb20719: Sugar ABC transporter, inner membrane protein
  SMb20720: Sugar ABC transporter, substrate-binding protein
